Pathway: chitin degradation
Organism: Salmonella gallinarum (strain 287/91 / NCTC 13346)

Class: Glycan degradation

Member: Chitooligosaccharide deacetylase, gene chbG (SG1799), UniProt B5RAY7, EC 3.5.1.105
  N,N'-diacetylchitobiose + H2O = N-acetyl-beta-D-glucosaminyl-(1->4)-D-glucosamine + acetate [RHEA:27469]
  diacetylchitobiose-6'-phosphate + H2O = N'-monoacetylchitobiose-6'-phosphate + acetate [RHEA:35083]
  Cofactors: Mg(2+)
  Location: Cytoplasm
  Evidence for the pathway: by sequence model
